Pathway: peptidyl-diphthamide biosynthesis
Organism: Halobacterium salinarum (strain ATCC 29341 / DSM 671 / R1)

Class: Protein modification

Member: Diphthine synthase, gene dphB (OE_2613R), UniProt B0R4W9, EC 2.1.1.98
  2-[(3S)-amino-3-carboxypropyl]-L-histidyl-[translation elongation factor 2] + 3 S-adenosyl-L-methionine = diphthine-[translation elongation factor 2] + 3 S-adenosyl-L-homocysteine + 3 H(+) [RHEA:36415]
  Evidence for the pathway: by sequence model
